Transport systems of one family in the Transporter Classification Database (Non-Ribosomally Synthesized Channels).

Polytheonamide B from a bacterium symbiont of Theonella swinhoei pTSMAC1. It is of 145 aas with 1 TMS near the C-terminus of the protein. Antimicrobial peptide active against Gram-positive bacteria (MIC=4->125 ug/ml) (Freeman et al. 2012).It may act by forming transmembrane ion channels, since the peptide rapidly depolarizes the bacterial cytoplasmic membrane, simultaneously decreasing the membrane potential and intracellular potassium contents. The name 'proteusin' was inspired by Proteus, a Greek shape-shifting sea god. Compared to polytheonamide B, polytheonamide A has an additional sulfoxide moiety at Met-141, which arises from spontaneous oxidation during polytheonamide isolation. The potent cytotoxicity of PolyA against MCF-7 cancer cells originates from its two ion transport functions. Compound 1 depolarizes the plasma membrane and neutralizes acidic lysosomes. Xue et al. 2023 described how these two functions can be uncoupled by designing and synthesizing new analogues.
  Example: Polytheonamide of Theonella swinhoei
  Substrates: ion
  Protein: poyA (J9ZXD8) - Polytheonamide B - Bacterium symbiont subsp. Theonella swinhoei (strain pTSMAC1) - 1 TMS

NHLP leader peptide family, RiPP precursor of 118 aas and possibly 1 C-terminal TMS.
  Example: RIPP precursor of Scytonematopsis contorta HA4267-MV1 (algae metagenome)
  Protein: MBW4508805.1 - MAG: NHLP leader peptide family RiPP precursor - Scytonematopsis contorta HA4267-MV1

NHLP leader peptide family, RiPP precursor of 244 aas and 1 possibly one putative C-terminal TMS.
  Example: RiPP precursor of Dolichospermum lemmermannii
  Protein: WP_271835682.1 - NHLP leader peptide family RiPP precursor - Dolichospermum lemmermannii

NHLP leader peptide family RiPP precursor pf 142 aas woth 1 C-terminal TMS.
  Example: RiPP of Nostoc sp. KVJ20
  Protein: WP_069068278.1 - NHLP leader peptide family RiPP precursor - Nostoc sp. KVJ20

NHLP leader peptide family RiPP precursor of 196 aas with one or two C-terminal TMSs.
  Example: RiPP of Tistrella mobilis
  Protein: WP_081598812.1 - NHLP leader peptide family RiPP precursor - Tistrella mobilis

Uncharacterized protein of 252 aas and 2 or 3 C-terminal TMSs.
  Example: UP of Candidatus Wallbacteria bacterium HGW-Wallbacteria-1 (groundwater metagenome)
  Protein: PKK88897.1 - MAG: hypothetical protein CVV64_16770 - Candidatus Wallbacteria bacterium HGW-Wallbacteria-1 - 3 TMS

Uncharacterized protein of 184 aas and possibly as many as 2 semi-hydrophobic TMSs
  Example: UP of Gemmatimonadales bacterium
  Protein: NIM52277.1 - MAG: hypothetical protein GTO22_24040 - Gemmatimonadales bacterium

Thiocyanate hydrolase subunit gamma of 237 aas with 1 C-terminal TMS.
  Example: TCH of Mycobacterium sp. GA-0227b
  Protein: KUH88733.1 - thiocyanate hydrolase subunit gamma - Mycobacterium sp. GA-0227b

This is The Marine Sponge Polytheonamide B (pThB) Family (TC 1.D.24).